Organism: Thermotoga maritima (strain ATCC 43589 / DSM 3109 / JCM 10099 / NBRC 100826 / MSB8)

Sub-pathway: 2-oxobutanoate from L-threonine
Step 1 of 1: L-threonine ammonia-lyase, gene TM_0356, UniProt Q9WYJ1, EC 4.3.1.19, 4.3.1.17
  L-threonine => 2-oxobutanoate + NH4(+) [RHEA:22108] PMID:33938999
  L-serine = pyruvate + NH4(+) [RHEA:19169] PMID:33938999
  Cofactors: pyridoxal 5'-phosphate
  Regulation: Activity is insensitive to allosteric regulators L-valine and L-isoleucine at low concentrations, while these L-amino acids are inhibitors at high concentrations (PubMed:33938999). Is insensitive to ammonium chloride and AMP (PubMed:33938999). Inhibited in the presence of aminoxyacetic acid (AOAA), an inhibitor of pyridoxal phosphate-dependent enzymes (PubMed:33938999).
  Evidence for the pathway: curator inference (PMID:33938999)

Sub-pathway: 2-oxobutanoate from pyruvate
Step 1 of 3: (R)-citramalate synthase, gene cimA (TM_0552), UniProt Q9WZ22, EC 2.3.3.21
  pyruvate + acetyl-CoA + H2O = (3R)-citramalate + CoA + H(+) [RHEA:19045]
  Evidence for the pathway: by similarity

Sub-pathway: L-isoleucine from 2-oxobutanoate
Step 2 of 4: Ketol-acid reductoisomerase (NADP(+)), gene ilvC (TM_0550), UniProt Q9WZ20, EC 1.1.1.86
  (2R)-2,3-dihydroxy-3-methylbutanoate + NADP(+) = (2S)-2-acetolactate + NADPH + H(+) [RHEA:22068]
  (2R,3R)-2,3-dihydroxy-3-methylpentanoate + NADP(+) = (S)-2-ethyl-2-hydroxy-3-oxobutanoate + NADPH + H(+) [RHEA:13493]
  Cofactors: Mg(2+)
  Evidence for the pathway: by sequence model
Step 3 of 4: Dihydroxy-acid dehydratase, gene ilvD (TM_0551), UniProt Q9WZ21, EC 4.2.1.9
  (2R)-2,3-dihydroxy-3-methylbutanoate => 3-methyl-2-oxobutanoate + H2O [RHEA:24809]
  (2R,3R)-2,3-dihydroxy-3-methylpentanoate => (S)-3-methyl-2-oxopentanoate + H2O [RHEA:27694]
  Cofactors: [2Fe-2S] cluster, Mg(2+)
  Evidence for the pathway: by sequence model
Step 4 of 4: Probable branched-chain-amino-acid aminotransferase, gene ilvE (TM_0831), UniProt P74921, EC 2.6.1.42
  L-leucine + 2-oxoglutarate = 4-methyl-2-oxopentanoate + L-glutamate [RHEA:18321]
  L-isoleucine + 2-oxoglutarate = (S)-3-methyl-2-oxopentanoate + L-glutamate [RHEA:24801]
  L-valine + 2-oxoglutarate = 3-methyl-2-oxobutanoate + L-glutamate [RHEA:24813]
  Cofactors: pyridoxal 5'-phosphate

Pathway: L-isoleucine biosynthesis (amino-acid biosynthesis) in Thermotoga maritima (strain ATCC 43589 / DSM 3109 / JCM 10099 / NBRC 100826 / MSB8).
